MNXR116547: reaction in the MetaNetX namespace

Reaction: Strictosamide (MNXM12961) + CO2 (MNXM13) = 3alpha(S)-strictosidine (MNXM728173) + H2O (WATER)
Not balanced or not checked.

The same reaction in each source database:
- MetaCyc RXN-10859: 3-alpha(S)-strictosidine + H2O => strictosamide + CO2
- ModelSEED rxn45589: H2O + Strictosidine = CO2 + 7 H+ + Strictosamide
